Clarithromycin
KEGG drug group DG00605

Class
  Antibacterial
  DG01551  Macrolide antibiotic
  DG01874  14-membered ring macrolide antibiotic
  Metabolizing enzyme substrate
  DG01633  CYP3A/CYP3A4 substrate
  DG02913  CYP3A4 substrate
  Metabolizing enzyme inhibitor
  DG02852  CYP3A/CYP3A4 inhibitor
  DG01522  CYP3A4 inhibitor
  Transporter inhibitor
  DG01622  ABCB1 inhibitor

Members
  D00276  Clarithromycin (JP19/USP/INN)  <JP/US>
  D07710  Clarithromycin lactobionate

Comment
  ATC code: J01FA09
